Pyrimidine Catabolism in Homo sapiens
Subsystem of Bordbar2011_HumanErythrocyte_MetabolicNetwork (BioModels MODEL1106080000), a genome-scale metabolic model of Homo sapiens. It holds 1 reaction and 1 gene.

1. 5'-nucleotidase (UMP) (NTD2), EC 3.1.3.5
   H2O + UMP → Phosphate + Uridine  (cytoplasm)
   Genes: Nt5C3.1